# Angiotensin I
KEGG compound C00873

Properties
  Formula: C62H89N17O14
  Exact mass: 1295.6775
  Mol weight: 1296.48
  Sequence: Asp Arg Val Tyr Ile His Pro Phe His Leu
  Type: Peptide
  Organism: Homo sapiens

Pathways
  Renin-angiotensin system (map04614)
  Renin secretion (map04924)
  Coronavirus disease - COVID-19 (map05171)
  Diabetic cardiomyopathy (map05415)

Networks
  Renin-angiotensin-aldosterone signaling (nt06316)

Classification
  Compounds with biological roles > Hormones and transmitters > Peptide hormones > Angiotensin
  Bioactive peptides > Cardiovascular peptides > Angiotensin

Comment
  Human angiotensin I is illustrated.

Cross-references
  CAS: 9041-90-1 484-42-4
  PubChem: 4130
  ChEBI: 2718
  NIKKAJI: J38.546H
